One subsystem of Ankrah2021 - Genome scale metabolic model of Drosophila gut microbe Acetobacter pomorum (BioModels MODEL2002040003), a genome-scale metabolic model of Acetobacter pomorum: 3 reactions and 1 gene.

- NAD+ + Prephenate => 3-(4-Hydroxyphenyl)pyruvate + CO2 + NADH in the cytoplasm. Prephenate dehydrogenase (EC 1.3.1.12), encoded by ApDm4_1714.
- 3-(4-Hydroxyphenyl)pyruvate + L-Glutamate <=> 2-Oxoglutarate + L-Tyrosine in the cytoplasm. Tyrosine transaminase (EC 2.6.1.5, 2.6.1.57), no gene assigned.
- NADP+ + Prephenate => 3-(4-Hydroxyphenyl)pyruvate + CO2 + NADPH in the cytoplasm. Prephenate dehydrogenase  NADP (EC 1.3.1.12), encoded by ApDm4_1714.

Subsystem: Tyrosine biosynthesis